Data on one enzyme class from the literature (BRENDA)

Natural substrates and products:
- 3-O-acetylpapaveroxine + H2O -> narcotine hemiacetal + acetate; Papaver somniferum [Dang 2015]

Substrates and products:
- 3-O-acetylpapaveroxine + H2O -> narcotine hemiacetal + acetate; Papaver somniferum [Park 2018]
- 4'-O-demethyl-3-O-acetylpapaveroxine + H2O -> narcotoline hemiacetal + acetate; Papaver somniferum [Park 2018]

KM:
- 0.0252 mM for 3-O-acetylpapaveroxine (pH not specified in the publication, temperature not specified in the publication); Papaver somniferum [Dang 2015]
- 0.0471 mM for 3-O-acetylpapaveroxine (pH not specified in the publication, temperature not specified in the publication); Papaver somniferum [Dang 2015]

Function:
- physiological function (enzyme is involved in biosynthesis of isoquinoline alkaloid noscapine); Papaver somniferum [Dang 2015]

Enzyme: EC 3.1.1.105: 3-O-acetylpapaveroxine carboxylesterase.
MetaCyc pathways: noscapine biosynthesis
Protein:
- Papaver somniferum [Park 2018]
- CXE2 (A0A0A1EQ07), CXE1 (I3PLR2); Papaver somniferum [Dang 2015]
Names used:
- CXE1; Papaver somniferum [Dang 2015]
- Cxe2; Papaver somniferum [Dang 2015]

References:
[Dang 2015] Dang, T.; Chen, X.; Facchini, P. Acetylation serves as a protective group in noscapine biosynthesis in opium poppy (2015), Nat. Chem. Biol., 11, 104-106 .
[Park 2018] Park, M.; Chen, X.; Lang, D.; Ng, K.; Facchini, P. Heterodimeric O-methyltransferases involved in the biosynthesis of noscapine in opium poppy (2018), Plant J., 95, 252-267 .